2-Hydroxyglutarate in onco-pathway: a metabolic driver of proto-oncogene activation
2-Hydroxyglutarate in onco-pathway: a metabolic driver of proto-oncogene activation. Masthan Thamim, et al. Front Oncol. 2026 Apr 30;16(NA). PMC13171342, F7

Mechanistic route of the wild-type and mutant type L2HGDH reaction pathway

Text mining of the figure suggests these Homo sapiens genes: MAL, MDH2, L2HGDH
